MNXR122900: acyl-CoA (9+3)-desaturase

Reaction: (9Z,12Z)-hexadecadienoyl-CoA (MNXM10467) + 2 an oxidized b-type cytochrome (MNXM726594) + 2 H2O (WATER) = (9Z)-hexadecenoyl-CoA (MNXM1364251) + 2 a reduced b-type cytochrome (MNXM726611) + O2 (MNXM735438)
Not balanced or not checked.
Compounds:
- (9Z,12Z)-hexadecadienoyl-CoA (MNXM10467; chebi:76552), C37H58N7O17P3S, charge -4, SMILES CCC/C=C\C/C=C\CCCCCCCC(=O)SCCNC(=O)CCNC(=O)[C@H](O)C(C)(C)COP(=O)([O-])OP(=O)([O-])OC[C@H]1O[C@@H](N2C=NC3=C2N=CN=C3N)[C@H](O)[C@@H]1OP(=O)([O-])[O-]
- an oxidized b-type cytochrome (MNXM726594; metacycM:Cytochromes-B-Oxidized), C34H30FeN4O4*, charge -1, SMILES [*][Fe-]123N4C5=CC6=[N+]1C(=CC1=C(C=C)C(C)=C(C=C7C(C)=C(CCC(=O)[O-])C(=[N+]72)C=C4C(CCC(=O)[O-])=C5C)N13)C(C)=C6C=C
- H2O (WATER; mnx:WATER), H2O, charge 0, SMILES [H]O[H]
- (9Z)-hexadecenoyl-CoA (MNXM1364251; chebi:61540), C37H60N7O17P3S, charge -4, SMILES CCCCCC/C=C\CCCCCCCC(=O)SCCNC(=O)CCNC(=O)[C@H](O)C(C)(C)COP(=O)([O-])OP(=O)([O-])OC[C@H]1O[C@@H](N2C=NC3=C2N=CN=C3N)[C@H](O)[C@@H]1OP(=O)([O-])[O-]
- a reduced b-type cytochrome (MNXM726611; metacycM:Cytochromes-B-Reduced), C34H30FeN4O4*, charge -2, SMILES [*][Fe-2]123N4C5=CC6=[N+]1C(=CC1=C(C=C)C(C)=C(C=C7C(C)=C(CCC(=O)[O-])C(=[N+]72)C=C4C(CCC(=O)[O-])=C5C)N13)C(C)=C6C=C
- O2 (MNXM735438; chebi:15379), O2, charge 0, SMILES O=O
EC numbers: 1.14.19.6 (acyl-CoA (9+3)-desaturase)

The same reaction in each source database:
- MetaCyc RXN-9616: palmitoleoyl-CoA + dioxygen + 2 a ferrocytochrome b5 + 2 H+ => (9Z,12Z)-hexadeca-9,12-dienoyl-CoA + 2 H2O + 2 a ferricytochrome b5
